Subunit: LILRB4
Organism: Homo sapiens

Complexes listed under this subunit:
- LILRB4 x4 [PDB; PDB:6k7o]